(1'S)-averantin:NADP+ oxidoreductase
KEGG reaction R10309

Equation:
(1'S)-Averantin + NADP+ <=> Norsolorinic acid + NADPH + H+

Compounds:
NADPH (C00005, C21H30N7O17P3)
NADP+ (C00006, C21H29N7O17P3)
H+ (C00080, H)
Norsolorinic acid (C20452, C20H18O7)
(1'S)-Averantin (C20499, C20H20O7)

Substrate-product pairs:
NADPH / NADP+ (RC00001)
Norsolorinic acid / (1'S)-Averantin (RC01491)

Pathways:
Aflatoxin biosynthesis (map00254)
Metabolic pathways (map01100)
Biosynthesis of secondary metabolites (map01110)

Modules:
Aflatoxin biosynthesis, malonyl-CoA => aflatoxin B1 (M00937)

Enzymes:
norsolorinic acid ketoreductase (EC 1.1.1.349)

Orthologs:
norsolorinic acid ketoreductase (AFLD, NOR-1, K17644)

Cross-references:
RHEA: 35450
